EC 4.2.3.84: 10-epi-gamma-eudesmol synthase

Class: Lyases (EC 4.-.-.-) > Carbon-oxygen lyases (EC 4.2.-.-) > Acting on phosphates (EC 4.2.3.-)
Reaction catalysed:
- (2E,6E)-farnesyl diphosphate + H2O = 10-epi-gamma-eudesmol + diphosphate
Rhea reactions: (2E,6E)-farnesyl diphosphate + H2O = 10-epi-gamma-eudesmol + diphosphate (RHEA:30947)
Comments:
- The recombinant enzyme from ginger (Zingiber zerumbet) gives 62.6% beta-eudesmol, 16.8% 10-epi-gamma-eudesmol, 10% alpha-eudesmol, and 5.6% aristolene. cf. EC 4.2.3.68 and EC 4.2.3.85.
Cofactors recorded on its proteins: Mg(2+) (1), Mn(2+) (1)
Pathways recorded on its proteins:
- Secondary metabolite biosynthesis; terpenoid biosynthesis (1)

Swiss-Prot proteins (1 in 1 organisms):
- Zingiber zerumbet (Shampoo ginger) (Amomum zerumbet): ZSS2 (B1B1U4)
